Curated chemical-gene interactions, Comparative Toxicogenomics Database
Organism: Rattus norvegicus

The compound results in decreased activity of protein:
- Ache (PMID 39600142)
- Cat (PMID 39843243)
- Cyp19a1 (PMID 18310892)

The compound affects the activity of protein:
- Ache, Cat (PMID 39400474)

The compound results in increased expression of protein:
- Alb, Gpt (PMID 39843243)

The compound results in increased activity of protein:
- Ache (PMID 39843243)

Interactions in context:
- [the compound co-treated with Tartrazine] results in increased activity of ACHE protein (PMID 33748463)
- [Tartrazine co-treated with the compound] affects the expression of CASP9 mRNA (PMID 32981412)
- [the compound co-treated with Tartrazine] results in decreased expression of CAT protein (PMID 33748463)
- [ponceau 4R co-treated with Allura Red AC Dye co-treated with 6-hydroxy-5-((p- sulfophenyl)azo)-2-naphthalenesulfonic acid disodium salt co-treated with Tartrazine co-treated with Amaranth Dye co-treated with brilliant blue co-treated with Indigo Carmine co-treated with the compound co-treated with azo rubin S] results in decreased expression of CHRNA4 protein (PMID 23429044)
- [ponceau 4R co-treated with Allura Red AC Dye co-treated with 6-hydroxy-5-((p- sulfophenyl)azo)-2-naphthalenesulfonic acid disodium salt co-treated with Tartrazine co-treated with Amaranth Dye co-treated with brilliant blue co-treated with Indigo Carmine co-treated with the compound co-treated with azo rubin S] results in increased expression of CHRNB2 protein (PMID 23429044)
- [the compound co-treated with ponceau 4R co-treated with Allura Red AC Dye co-treated with 6-hydroxy-5-((p- sulfophenyl)azo)-2-naphthalenesulfonic acid disodium salt co-treated with Tartrazine co-treated with Amaranth Dye co-treated with brilliant blue co-treated with azo rubin S co-treated with Indigo Carmine] affects the expression of CYP1A1 protein (PMID 27852938)
- [Tartrazine co-treated with the compound] results in increased expression of FSHB protein (PMID 33565293)
- [the compound co-treated with ponceau 4R co-treated with Allura Red AC Dye co-treated with 6-hydroxy-5-((p- sulfophenyl)azo)-2-naphthalenesulfonic acid disodium salt co-treated with Tartrazine co-treated with Amaranth Dye co-treated with brilliant blue co-treated with azo rubin S co-treated with Indigo Carmine] results in decreased expression of GRIN2A protein (PMID 31679476)
- [ponceau 4R co-treated with Allura Red AC Dye co-treated with 6-hydroxy-5-((p- sulfophenyl)azo)-2-naphthalenesulfonic acid disodium salt co-treated with Tartrazine co-treated with Amaranth Dye co-treated with brilliant blue co-treated with Indigo Carmine co-treated with the compound co-treated with azo rubin S] results in decreased expression of GRIN2A protein (PMID 23429044)
- [ponceau 4R co-treated with Allura Red AC Dye co-treated with 6-hydroxy-5-((p- sulfophenyl)azo)-2-naphthalenesulfonic acid disodium salt co-treated with Tartrazine co-treated with Amaranth Dye co-treated with brilliant blue co-treated with Indigo Carmine co-treated with the compound co-treated with azo rubin S] results in increased expression of GRIN2A protein (PMID 23429044)
- [the compound co-treated with ponceau 4R co-treated with Allura Red AC Dye co-treated with 6-hydroxy-5-((p- sulfophenyl)azo)-2-naphthalenesulfonic acid disodium salt co-treated with Tartrazine co-treated with Amaranth Dye co-treated with brilliant blue co-treated with azo rubin S co-treated with Indigo Carmine] results in decreased expression of GRIN2B protein (PMID 31679476)
- [the compound co-treated with ponceau 4R co-treated with Allura Red AC Dye co-treated with 6-hydroxy-5-((p- sulfophenyl)azo)-2-naphthalenesulfonic acid disodium salt co-treated with Tartrazine co-treated with Amaranth Dye co-treated with brilliant blue co-treated with azo rubin S co-treated with Indigo Carmine] results in decreased expression of GSTA1 protein (PMID 27852938)
- [the compound co-treated with ponceau 4R co-treated with Allura Red AC Dye co-treated with 6-hydroxy-5-((p- sulfophenyl)azo)-2-naphthalenesulfonic acid disodium salt co-treated with Tartrazine co-treated with Amaranth Dye co-treated with brilliant blue co-treated with azo rubin S co-treated with Indigo Carmine] results in increased expression of GSTM1 protein (PMID 27852938)
- [the compound co-treated with ponceau 4R co-treated with Allura Red AC Dye co-treated with 6-hydroxy-5-((p- sulfophenyl)azo)-2-naphthalenesulfonic acid disodium salt co-treated with Tartrazine co-treated with Amaranth Dye co-treated with brilliant blue co-treated with azo rubin S co-treated with Indigo Carmine] results in decreased expression of GSTT1 protein (PMID 27852938)
- [Tartrazine co-treated with the compound] affects the expression of HAVCR1 mRNA (PMID 32981412)
- [Tartrazine co-treated with the compound] affects the expression of IL1A mRNA (PMID 33565293)
- [Tartrazine co-treated with the compound] results in increased expression of IL1B mRNA (PMID 33565293)
- [Tartrazine co-treated with the compound] results in increased expression of LHB protein (PMID 33565293)
- [Tartrazine co-treated with the compound] results in increased expression of LHCGR mRNA (PMID 33565293)
- [the compound co-treated with ponceau 4R co-treated with Allura Red AC Dye co-treated with 6-hydroxy-5-((p- sulfophenyl)azo)-2-naphthalenesulfonic acid disodium salt co-treated with Tartrazine co-treated with Amaranth Dye co-treated with brilliant blue co-treated with azo rubin S co-treated with Indigo Carmine] results in increased expression of MKI67 protein (PMID 24941295)
- [Tartrazine co-treated with the compound] affects the expression of TESK1 mRNA (PMID 33565293)
- [the compound co-treated with Tartrazine] results in increased expression of TNF protein (PMID 33748463)
- [Tartrazine co-treated with the compound] affects the expression of TNF mRNA (PMID 33565293)
- [Tartrazine co-treated with the compound] results in increased expression of TNF mRNA (PMID 32981412)
- the compound promotes the reaction [TRH protein results in increased expression of TSHB protein] (PMID 2160137)
- [the compound co-treated with ponceau 4R co-treated with Allura Red AC Dye co-treated with 6-hydroxy-5-((p- sulfophenyl)azo)-2-naphthalenesulfonic acid disodium salt co-treated with Tartrazine co-treated with Amaranth Dye co-treated with brilliant blue co-treated with azo rubin S co-treated with Indigo Carmine] results in decreased expression of VIL1 protein (PMID 24941295)

Effects on cell and tissue processes:
- the compound affects acetylcholinesterase activity, in Stomach (PMID 39400474)
- the compound affects acetylcholinesterase activity, in Intestines (PMID 39400474)
- the compound affects acetylcholinesterase activity, in Colon (PMID 39400474)
- [the compound affects acetylcholinesterase activity] which affects the activity of ACHE protein, in Stomach (PMID 39400474)
- [the compound affects acetylcholinesterase activity] which affects the activity of ACHE protein, in Intestines (PMID 39400474)
- [the compound affects acetylcholinesterase activity] which results in increased activity of ACHE protein, in Colon (PMID 39400474)
- the compound results in increased acetylcholinesterase activity, in Liver (PMID 39843243)
- the compound results in increased acetylcholinesterase activity, in Kidney (PMID 39843243)
- [the compound results in increased acetylcholinesterase activity] which results in increased activity of ACHE protein, in Liver (PMID 39843243)
- [the compound results in increased acetylcholinesterase activity] which results in increased activity of ACHE protein, in Kidney (PMID 39843243)
- [the compound results in decreased calcium ion transmembrane transport] which affects the transport of Calcium, in Brain, Microsomes (PMID 6098274)
- the compound affects catalase activity, in Stomach (PMID 39400474)
- the compound affects catalase activity, in Intestines (PMID 39400474)
- the compound affects catalase activity, in Colon (PMID 39400474)
- [the compound affects catalase activity] which results in decreased activity of CAT protein, in Stomach (PMID 39400474)
- [the compound affects catalase activity] which results in decreased activity of CAT protein, in Intestines (PMID 39400474)
- [the compound affects catalase activity] which results in increased activity of CAT protein, in Colon (PMID 39400474)
- the compound results in decreased catalase activity, in Liver (PMID 39843243)
- the compound results in decreased catalase activity, in Kidney (PMID 39843243)
- [the compound results in decreased catalase activity] which results in decreased activity of CAT protein, in Liver (PMID 39843243)
- [the compound results in decreased catalase activity] which results in decreased activity of CAT protein, in Kidney (PMID 39843243)
- the compound results in increased cell death, in Hippocampus, Neurons (PMID 7953637)
- the compound results in increased cell population proliferation, in Bile Ducts (PMID 39843243)
- [brilliant blue co-treated with Indigo Carmine co-treated with Amaranth Dye co-treated with the compound co-treated with Tartrazine co-treated with 6-hydroxy-5-((p- sulfophenyl)azo)-2-naphthalenesulfonic acid disodium salt] results in decreased choline transport, in Brain (PMID 39341)
- the compound results in decreased choline transport, in Brain (PMID 39341)
- [the compound co-treated with ponceau 4R co-treated with Allura Red AC Dye co-treated with 6-hydroxy-5-((p- sulfophenyl)azo)-2-naphthalenesulfonic acid disodium salt co-treated with Tartrazine co-treated with Amaranth Dye co-treated with brilliant blue co-treated with azo rubin S co-treated with Indigo Carmine] affects cilium organization, in Larynx, Trachea (PMID 24941295)
- [Tartrazine co-treated with the compound] affects creatinine metabolic process, in Serum (PMID 32981412)
- [[Tartrazine co-treated with the compound] affects creatinine metabolic process] which results in increased abundance of Creatinine, in Serum (PMID 32981412)
- the compound results in increased detection of oxidative stress, in Liver (PMID 39843243)
- the compound results in increased detection of oxidative stress, in Kidney (PMID 39843243)
- [the compound results in increased detection of oxidative stress] which results in increased abundance of Hydrogen Peroxide, in Liver (PMID 39843243)
- [the compound results in increased detection of oxidative stress] which results in increased abundance of Hydrogen Peroxide, in Kidney (PMID 39843243)
- [the compound results in increased detection of oxidative stress] which results in increased abundance of Malondialdehyde, in Liver (PMID 39843243)
- [the compound results in increased detection of oxidative stress] which results in increased abundance of Malondialdehyde, in Kidney (PMID 39843243)
- [the compound results in increased detection of oxidative stress] which results in increased lactate dehydrogenase activity, in Liver (PMID 39843243)
- [the compound results in increased detection of oxidative stress] which results in increased lactate dehydrogenase activity, in Kidney (PMID 39843243)
- the compound results in increased DNA catabolic process, endonucleolytic, in Stomach (PMID 39400474)
- the compound results in increased DNA catabolic process, endonucleolytic, in Intestines (PMID 39400474)
- the compound results in increased DNA catabolic process, endonucleolytic, in Colon (PMID 39400474)
- the compound results in increased DNA catabolic process, endonucleolytic, in Liver (PMID 39843243)
- the compound results in increased DNA catabolic process, endonucleolytic, in Kidney (PMID 39843243)
- the compound results in decreased dopamine uptake, in Brain, Caudate Nucleus, Synaptosomes (PMID 451609)
- the compound results in decreased exploration behavior, in Brain (PMID 19264092)
- [brilliant blue co-treated with Indigo Carmine co-treated with Amaranth Dye co-treated with the compound co-treated with Tartrazine co-treated with 6-hydroxy-5-((p- sulfophenyl)azo)-2-naphthalenesulfonic acid disodium salt] results in decreased gamma-aminobutyric acid import, in Brain (PMID 39341)
- the compound results in decreased gamma-aminobutyric acid import, in Brain (PMID 39341)
- the compound results in increased gamma-aminobutyric acid secretion, neurotransmission, in Cerebral Cortex (PMID 6146388)
- the compound affects glutathione transferase activity, in Liver (PMID 39843243)
- the compound affects glutathione transferase activity, in Kidney (PMID 39843243)
- the compound affects glutathione transferase activity, in Brain (PMID 39600142)
- the compound results in decreased glutathione transferase activity, in Stomach (PMID 39400474)
- the compound results in decreased glutathione transferase activity, in Intestines (PMID 39400474)
- the compound results in decreased glutathione transferase activity, in Colon (PMID 39400474)
- [brilliant blue co-treated with Indigo Carmine co-treated with Amaranth Dye co-treated with the compound co-treated with Tartrazine co-treated with 6-hydroxy-5-((p- sulfophenyl)azo)-2-naphthalenesulfonic acid disodium salt] results in decreased glycine transport, in Brain (PMID 39341)
- the compound results in decreased glycine transport, in Brain (PMID 39341)
- [Food Coloring Agents results in increased abundance of [brilliant blue co-treated with Indigo Carmine co-treated with Fast Green FCF co-treated with the compound co-treated with Tartrazine co-treated with 6-hydroxy-5-((p- sulfophenyl)azo)-2-naphthalenesulfonic acid disodium salt co-treated with orange B]] which results in decreased habituation (PMID 551301)
- the compound results in increased hydrogen peroxide metabolic process, in Stomach (PMID 39400474)
- the compound results in increased hydrogen peroxide metabolic process, in Intestines (PMID 39400474)
- the compound results in increased hydrogen peroxide metabolic process, in Colon (PMID 39400474)
- [the compound results in increased hydrogen peroxide metabolic process] which results in increased abundance of Hydrogen Peroxide, in Stomach (PMID 39400474)
- [the compound results in increased hydrogen peroxide metabolic process] which results in increased abundance of Hydrogen Peroxide, in Intestines (PMID 39400474)
- [the compound results in increased hydrogen peroxide metabolic process] which results in increased abundance of Hydrogen Peroxide, in Colon (PMID 39400474)
- the compound results in increased lactate dehydrogenase activity, in Stomach (PMID 39400474)
- the compound results in increased lactate dehydrogenase activity, in Intestines (PMID 39400474)
- the compound results in increased lactate dehydrogenase activity, in Colon (PMID 39400474)
- the compound results in increased lactate dehydrogenase activity, in Brain (PMID 39600142)
- [Food Coloring Agents results in increased abundance of [brilliant blue co-treated with Indigo Carmine co-treated with Fast Green FCF co-treated with the compound co-treated with Allura Red AC Dye co-treated with Tartrazine co-treated with 6-hydroxy-5-((p- sulfophenyl)azo)-2-naphthalenesulfonic acid disodium salt co-treated with orange B]] which results in decreased learning (PMID 7464455)
- [Food Coloring Agents results in increased abundance of [brilliant blue co-treated with Indigo Carmine co-treated with Fast Green FCF co-treated with the compound co-treated with Tartrazine co-treated with 6-hydroxy-5-((p- sulfophenyl)azo)-2-naphthalenesulfonic acid disodium salt co-treated with orange B]] which results in decreased learning (PMID 551301)
- the compound results in increased leukocyte migration involved in inflammatory response, in Stomach (PMID 39400474)
- the compound results in increased leukocyte migration involved in inflammatory response, in Intestines (PMID 39400474)
- the compound results in increased leukocyte migration involved in inflammatory response, in Liver (PMID 39843243)
- [brilliant blue co-treated with Indigo Carmine co-treated with Amaranth Dye co-treated with the compound co-treated with Tartrazine co-treated with 6-hydroxy-5-((p- sulfophenyl)azo)-2-naphthalenesulfonic acid disodium salt] results in decreased L-glutamate import, in Brain (PMID 39341)
- the compound results in decreased L-glutamate import, in Brain (PMID 39341)
- the compound results in increased lipid oxidation, in Stomach (PMID 39400474)
- the compound results in increased lipid oxidation, in Intestines (PMID 39400474)
- the compound results in increased lipid oxidation, in Colon (PMID 39400474)
- [the compound results in increased lipid oxidation] which results in increased abundance of Malondialdehyde, in Stomach (PMID 39400474)
- [the compound results in increased lipid oxidation] which results in increased abundance of Malondialdehyde, in Intestines (PMID 39400474)
- [the compound results in increased lipid oxidation] which results in increased abundance of Malondialdehyde, in Colon (PMID 39400474)
- [the compound co-treated with ponceau 4R co-treated with Allura Red AC Dye co-treated with 6-hydroxy-5-((p- sulfophenyl)azo)-2-naphthalenesulfonic acid disodium salt co-treated with Tartrazine co-treated with Amaranth Dye co-treated with brilliant blue co-treated with azo rubin S co-treated with Indigo Carmine] affects locomotion involved in locomotory behavior (PMID 22323474)
- [Food Coloring Agents results in increased abundance of [brilliant blue co-treated with Indigo Carmine co-treated with Fast Green FCF co-treated with the compound co-treated with Allura Red AC Dye co-treated with Tartrazine co-treated with 6-hydroxy-5-((p- sulfophenyl)azo)-2-naphthalenesulfonic acid disodium salt co-treated with orange B]] which results in increased locomotory behavior (PMID 7464455)
- [Food Coloring Agents results in increased abundance of [brilliant blue co-treated with Indigo Carmine co-treated with Fast Green FCF co-treated with the compound co-treated with Tartrazine co-treated with 6-hydroxy-5-((p- sulfophenyl)azo)-2-naphthalenesulfonic acid disodium salt co-treated with orange B]] which results in decreased locomotory behavior (PMID 551301)
- [the compound co-treated with Tartrazine] results in decreased memory (PMID 33748463)
- [Clorgyline co-treated with Selegiline] inhibits the reaction [the compound results in decreased motor behavior], in Brain (PMID 19264092)
- the compound results in decreased motor behavior, in Brain (PMID 19264092)
- the compound results in increased necrotic cell death, in Stomach (PMID 39400474)
- the compound results in increased necrotic cell death, in Intestines, Goblet Cells (PMID 39400474)
- the compound results in increased necrotic cell death, in Colon (PMID 39400474)
- the compound results in increased necrotic cell death, in Liver (PMID 39843243)
- the compound results in increased necrotic cell death, in Kidney Tubules, Epithelial Cells (PMID 39843243)
- [brilliant blue co-treated with Indigo Carmine co-treated with Fast Green FCF co-treated with the compound co-treated with Allura Red AC Dye co-treated with Tartrazine co-treated with 6-hydroxy-5-((p- sulfophenyl)azo)-2-naphthalenesulfonic acid disodium salt] results in increased negative regulation of appetite, in Brain, Body Regions (PMID 6146662)
- the compound results in increased negative regulation of catalase activity, in Brain (PMID 39600142)
- the compound results in increased negative regulation of hydrogen peroxide biosynthetic process, in Brain (PMID 39600142)
- [brilliant blue co-treated with Indigo Carmine co-treated with Fast Green FCF co-treated with the compound co-treated with Allura Red AC Dye co-treated with Tartrazine co-treated with 6-hydroxy-5-((p- sulfophenyl)azo)-2-naphthalenesulfonic acid disodium salt] results in increased negative regulation of locomotion, in Brain, Body Regions (PMID 6146662)
- [brilliant blue co-treated with Indigo Carmine co-treated with Amaranth Dye co-treated with the compound co-treated with Tartrazine co-treated with 6-hydroxy-5-((p- sulfophenyl)azo)-2-naphthalenesulfonic acid disodium salt] results in increased negative regulation of norepinephrine uptake, in Brain (PMID 39341)
- the compound results in increased negative regulation of norepinephrine uptake, in Brain (PMID 39341)
- [brilliant blue co-treated with Indigo Carmine co-treated with Amaranth Dye co-treated with the compound co-treated with Tartrazine co-treated with 6-hydroxy-5-((p- sulfophenyl)azo)-2-naphthalenesulfonic acid disodium salt] results in increased negative regulation of serotonin uptake, in Brain (PMID 39341)
- the compound results in increased negative regulation of serotonin uptake, in Brain (PMID 39341)
- the compound results in increased norepinephrine secretion, neurotransmission, in Cerebral Cortex (PMID 6146388)
- the compound results in increased positive regulation of lipid catabolic process, in Brain (PMID 39600142)
- the compound affects regulation of superoxide dismutase activity, in Brain (PMID 39600142)
- [[the compound co-treated with Tartrazine] affects response to oxidative stress] which results in decreased abundance of Glutathione, in Hippocampus (PMID 33748463)
- [[the compound co-treated with Tartrazine] affects response to oxidative stress] which results in decreased abundance of Glutathione, in Prefrontal Cortex (PMID 33748463)
- [[the compound co-treated with Tartrazine] affects response to oxidative stress] which results in increased abundance of Malondialdehyde, in Prefrontal Cortex (PMID 33748463)
- [[the compound co-treated with Tartrazine] affects response to oxidative stress] which results in increased abundance of Malondialdehyde, in Hippocampus (PMID 33748463)
- [the compound affects serotonin metabolic process] which results in decreased abundance of Serotonin, in Pons, Hippocampus, Hypothalamus (PMID 19264092)
- the compound inhibits the reaction [[Pargyline affects serotonin metabolic process] which results in increased abundance of Serotonin], in Pons, Hippocampus, Hypothalamus (PMID 19264092)
- [Tartrazine co-treated with the compound] affects spermatogenesis, in Seminiferous Tubules, Spermatozoa (PMID 33565293)
- the compound affects superoxide dismutase activity, in Kidney (PMID 39843243)
- the compound results in decreased superoxide dismutase activity, in Stomach (PMID 39400474)
- the compound results in decreased superoxide dismutase activity, in Intestines (PMID 39400474)
- the compound results in decreased superoxide dismutase activity, in Colon (PMID 39400474)
- the compound results in decreased superoxide dismutase activity, in Liver (PMID 39843243)
- [brilliant blue co-treated with Indigo Carmine co-treated with Amaranth Dye co-treated with the compound co-treated with Tartrazine co-treated with 6-hydroxy-5-((p- sulfophenyl)azo)-2-naphthalenesulfonic acid disodium salt] results in decreased taurine transport, in Brain (PMID 39341)
- the compound results in decreased taurine transport, in Brain (PMID 39341)
- [[Tartrazine analog co-treated with the compound] affects testosterone biosynthetic process] which results in increased abundance of Testosterone, in Serum (PMID 33565293)
- [Tartrazine co-treated with the compound] affects testosterone biosynthetic process, in Serum (PMID 33565293)
- [Tartrazine co-treated with the compound] affects urea metabolic process, in Serum (PMID 32981412)
- [[Tartrazine co-treated with the compound] affects urea metabolic process] which affects the abundance of Urea, in Serum (PMID 32981412)

Compound: Erythrosine (MeSH D004923)
